Hydrogen sulfide biosynthesis in Pseudoalteromonas atlantica (strain T6c / ATCC BAA-1087)

Class: Sulfur metabolism

Sub-pathway: sulfite from sulfate
Step 1 of 3: Sulfate adenylyltransferase subunit 2, gene cysD (Patl_1651), UniProt Q15VB5, EC 2.7.7.4
  sulfate + ATP + H(+) = adenosine 5'-phosphosulfate + diphosphate [RHEA:18133]
  Evidence for the pathway: by sequence model
Step 1 of 3: Sulfate adenylyltransferase subunit 1, gene cysN (Patl_1648), UniProt Q15VB8, EC 2.7.7.4
  sulfate + ATP + H(+) = adenosine 5'-phosphosulfate + diphosphate [RHEA:18133]
  Evidence for the pathway: by sequence model

Sub-pathway: hydrogen sulfide from sulfite (NADPH route)
Step 1 of 1: Sulfite reductase [NADPH] hemoprotein beta-component, gene cysI (Patl_4038), UniProt Q15NK1, EC 1.8.1.2
  hydrogen sulfide + 3 NADP(+) + 3 H2O = sulfite + 3 NADPH + 4 H(+) [RHEA:13801]
  Cofactors: siroheme, [4Fe-4S] cluster
  Function: Component of the sulfite reductase complex that catalyzes the 6-electron reduction of sulfite to sulfide. This is one of several activities required for the biosynthesis of L-cysteine from sulfate.
  Evidence for the pathway: by sequence model
